# branched-chain amino acid transport system permease protein
KEGG ortholog K01997
Symbol: livH

Pathways
- ABC transporters (map02010)
- Quorum sensing (map02024)

Functional classification
- KEGG Orthology (KO) > Brite Hierarchies > Protein families: signaling and cellular processes > Transporters
- Transporters > ABC transporters, prokaryotic type > Phosphate and amino acid transporters > Branched-chain amino acid transporter

Genes in model organisms
- Escherichia coli K-12 MG1655: livH
- Pseudomonas aeruginosa PAO1: braD, PA4912

Cross-references
- COG: COG0559
- TC: 3.A.1.4

References
- Picossi S et al. ABC-type neutral amino acid permease N-I is required for optimal diazotrophic growth and is repressed in the heterocysts of Anabaena sp. strain PCC 7120. Mol Microbiol 57:1582-92 (2005) PMID:16135226 [Anabaena]
- Hoshino T and Kose K. Cloning, nucleotide sequences, and identification of products of the Pseudomonas aeruginosa PAO bra genes, which encode the high-affinity branched-chain amino acid transport system. J Bacteriol 172:5531-9 (1990) PMID:2120183
- Matsubara K et al. Nucleotide sequences and characterization of liv genes encoding components of the high-affinity branched-chain amino acid transport system in Salmonella typhimurium. J Biochem (Tokyo) 112:93-101 (1992) PMID:1429514
- Adams MD et al. Nucleotide sequence and genetic characterization reveal six essential genes for the LIV-I and LS transport systems of Escherichia coli. J Biol Chem 265:11436-43 (1990) PMID:2195019
